Caption: Mechanism of action of FDA-approved drugs and the role of JNK in AD. The Aβ monomers are generated by amyloid precursor protein (APP) cleavage, and subsequently released from neurons. The monomers sequentially assemble into Aβ oligomer aggregates, and ultimately into amyloid plaques. The Aβ oligomers can alter mitochondria function and induce ROS production, dissipation of ΔΨm, caspase-3 activation, and ATP reduction. Additionally, Aβ oligomers activate the JNK pathway, thereby aggravating synaptic dysfunction. As a result, phosphorylated JNK induces dissipation of ΔΨm, cytochrome c release, and the activation of transcription factors such as AP-1 or c-Jun, which leads to apoptosis. However, JNK directly phosphorylates Tau and induces the amyloidogenic pathway, contributing to the formation of neurofibrillary tangles (NFTs) and amyloid plaques, respectively, causing the gradual loss of cholinergic neurons in Alzheimer’s disease (AD). The main pharmacological actions of donepezil, galantamine and memantine (acetylcholinesterase/cholinesterase inhibitors (AChEI)) are believed to occur as the result of acetylcholinesterase activity inhibition. By blocking breakdown of ACh, the cholinergic transmission is enhanced, and the symptoms of AD are relieved. Additionally, in response to Aβ aggregation, microglia release pro-inflammatory cytokines (TNF-α, IL-6) that activate astrocytes and induce apoptotic signals in neurons via TLR-JNK activation. The excessive activation of the NMDA receptor by glutamate results in excitotoxicity and Ca2+-dependent cell death. Memantine (N-methyl-D-aspartic acid (NMDA) receptor antagonist) inhibits calcium influx into cells that is normally caused by chronic NMDA receptor activation by glutamate. This leads to the improvement of Alzheimer’s dementia symptoms, demonstrated by increased cognition and other beneficial central nervous system effects [,,]. ↓: represents decrease; ↑ represents increase.
Paper: A Highly Selective In Vitro JNK3 Inhibitor, FMU200, Restores Mitochondrial Membrane Potential and Reduces Oxidative Stress and Apoptosis in SH-SY5Y Cells. Stephanie Cristine Hepp Rehfeldt, et al. Int J Mol Sci. 2021 Apr;22(7):3701. PMC8037381, F1
Pathway figure: Action of FDA-approved drugs and the role of JNK in AD
